formylglycine-generating enzyme
EC 1.8.3.7
Class: Oxidoreductases > Acting on a sulfur group of donors > With oxygen as acceptor
Systematic name: [sulfatase]-L-cysteine:oxygen oxidoreductase (3-oxo-L-alanine-forming)
Also called: sulfatase-modifying factor 1; Calpha-formylglycine-generating enzyme 1; SUMF1 (gene name)

Reaction:
- a [sulfatase]-L-cysteine + O2 + 2 a thiol = a [sulfatase]-3-oxo-L-alanine + hydrogen sulfide + a disulfide + H2O

Reactions in KEGG:
- [Sulfatase]-L-cysteine + Oxygen + 2 Thiol <=> [Sulfatase]-3-oxo-L-alanine + Hydrogen sulfide + Oxidized thiol-containing reductant + H2O (R11878)

Substrates:
- [sulfatase]-L-cysteine; O2; a thiol

Products:
- [sulfatase]-3-oxo-L-alanine; hydrogen sulfide; disulfide; H2O

Comment:
- Requires a copper cofactor and Ca2+. The enzyme, which is found in both prokaryotes and eukaryotes, catalyses a modification of a conserved L-cysteine residue in the active site of sulfatases, generating a unique 3-oxo-L-alanine residue that is essential for sulfatase activity. The exact nature of the thiol involved is still not clear - dithiothreitol and cysteamine are the most efficiently used thiols in vitro. Glutathione alo acts in vitro, but it is not known whether it is used in vivo.

Orthologs:
- formylglycine-generating enzyme (SUMF1, FGE, K13444): human SUMF1

History:
- EC 1.8.3.7 created 2014

References:
- Dierks T et al. Conversion of cysteine to formylglycine: a protein modification in the endoplasmic reticulum. Proc Natl Acad Sci U S A 94:11963-8 (1997) PMID:9342345
- Dierks T et al. Posttranslational formation of formylglycine in prokaryotic sulfatases by modification of either cysteine or serine. J Biol Chem 273:25560-4 (1998) PMID:9748219
- Preusser-Kunze A et al. Molecular characterization of the human Calpha-formylglycine-generating enzyme. J Biol Chem 280:14900-10 (2005) PMID:15657036
- Roeser D et al. A general binding mechanism for all human sulfatases by the formylglycine-generating enzyme. Proc Natl Acad Sci U S A 103:81-6 (2006) PMID:16368756
- Carlson BL et al. Function and structure of a prokaryotic formylglycine-generating enzyme. J Biol Chem 283:20117-25 (2008) PMID:18390551
- Holder PG et al. Reconstitution of Formylglycine-generating Enzyme with Copper(II) for Aldehyde Tag Conversion. J Biol Chem 290:15730-45 (2015) PMID:25931126
- Knop M et al. In Vitro Reconstitution of Formylglycine-Generating Enzymes Requires Copper(I). Chembiochem 16:2147-50 (2015) PMID:26403223
- Knop M et al. Copper is a Cofactor of the Formylglycine-Generating Enzyme. Chembiochem 18:161-165 (2017) PMID:27862795
- Meury M et al. Structural Basis for Copper-Oxygen Mediated C-H Bond Activation by the Formylglycine-Generating Enzyme. Angew Chem Int Ed Engl 56:8115-8119 (2017) PMID:28544744
